Glucose and glutamine metabolism in cancer cells
Hypoxia, cancer metabolism and the therapeutic benefit of targeting lactate/H+ symporters. Ibtissam Marchiq, et al. J Mol Med (Berl). 2016;94:155-171. PMC4762928, F1

Schematic representation of glucose and glutamine metabolism in cancer cells. After entering the cell through specific transporters (GLUT), glucose is metabolised to pyruvate. In cancer cells, pyruvate is mainly converted to lactate by the lactate dehydrogenase A (LDHA), while its catabolism in the tricarboxylic acid (TCA) cycle is restricted through the inhibition of the mitochondrial pyruvate dehydrogenase (PDH) by the pyruvate dehydrogenase kinase 1 (PDK1) induced by HIF-1. Glycolysis (bold arrows) generates also another important intermediate, glucose-6-phosphate (glucose-6-P) that is metabolised by the pentose phosphate pathway (blue arrows), which produces NADPH and ribose-5-phosphate for glutathion and nucleic acids synthesis. Glutaminolysis (purple arrows) is an alternative energy source for cancer cells. First converted to glutamate by glutaminase (GLS) in the cytosol, glutamine replenishes tricarboxylic acid (TCA) cycle (anaplerosis) through the conversion of glutamate to α-ketoglutarate (α-KG). Glutaminolysis contributes also to synthesis of lipids, amino acids, nucleotides and generation of lactate that is transported out of the cell by the ubiquitous monocarboxylate transporter 1 (MCT1) and the hypoxia inducible MCT4. Hypoxia-inducible factor (HIF), glucose-6-phosphate dehydrogenase (G6PD), mitochondrial pyruvate carrier (MPC), oxaloacetate (OAA), l-type amino acid transporter 1 (LAT1), Asc-type amino acid transporter 2 (ASCT2)

Candidate Homo sapiens genes, from OCR of the figure and alias matching: G6PD, PDK1, LDHA, GLS
